Penciclovir Action Pathway (SMP0125883, PW127455)

Organism: Homo sapiens
Category: Metabolite Pathway / Drug Action

Proteins:
Multidrug resistance-associated protein 4 (ABCC4, O15439); Nucleoside diphosphate kinase A (NME1, P15531)

Compounds and other labels in the diagram:
Magnesium; Penciclovir; Phosphate; Pyrophosphate; Triphosphate

Summary:
Penciclovir is a topical nucleoside polymerase inhibitor used in the treatment of various herpes simplex virus (HSV) infections. Penciclovir has in vitro activity against herpes simplex virus types 1 (HSV-1) and 2 (HSV-2). In cells infected with HSV-1 or HSV-2, viral thymidine kinase phosphorylates penciclovir to a monophosphate form. The monophosphate form of the drug is then converted to penciclovir triphosphate by cellular kinases. Penciclovir triphosphate inhibits the activity of DNA polymerase by competing with its substrate dGTP. Less Viral DNA is transported into the nucleus, therefore, less viral DNA is integrated into the host DNA. Less viral proteins produced, fewer viruses can form.

References:
PMID 2509941, PMID 1851158, PMID 7916650, PMID 18300232, PMID 9661885, PMID 12105214